enviPath rule cyclic Urea derivative > 1-Aminocarbamate derivative: [#7:4]@-[#6:2](@-[#7:1])=[O:5]>>[#7:4]-[#6:2](-[#8-])=[O:5].[#7:1]

[#7:4]@-[#6:2](@-[#7:1])=[O:5]
[#7:4]-[#6:2](-[#8-])=[O:5].[#7:1]